L-arginine biosynthesis in Fusobacterium nucleatum subsp. nucleatum (strain ATCC 25586 / DSM 15643 / BCRC 10681 / CIP 101130 / JCM 8532 / KCTC 2640 / LMG 13131 / VPI 4355)

Class: Amino-acid biosynthesis

Sub-pathway: carbamoyl phosphate from bicarbonate
Step 1 of 1: Carbamoyl phosphate synthase small chain, gene carA (FN0421), UniProt Q8RG87, EC 6.3.5.5
  hydrogencarbonate + L-glutamine + 2 ATP + H2O = carbamoyl phosphate + L-glutamate + 2 ADP + phosphate + 2 H(+) [RHEA:18633]
  L-glutamine + H2O = L-glutamate + NH4(+) [RHEA:15889]
  Evidence for the pathway: by sequence model
Step 1 of 1: Carbamoyl phosphate synthase large chain, gene carB (FN0422), UniProt Q8RG86, EC 6.3.4.16, 6.3.5.5
  hydrogencarbonate + L-glutamine + 2 ATP + H2O = carbamoyl phosphate + L-glutamate + 2 ADP + phosphate + 2 H(+) [RHEA:18633]
  hydrogencarbonate + NH4(+) + 2 ATP = carbamoyl phosphate + 2 ADP + phosphate + 2 H(+) [RHEA:18029]
  Cofactors: Mg(2+), Mn(2+)
  Evidence for the pathway: by sequence model
